PIK3C2B (Homo sapiens): relations recorded in HumanCyc
The pairs below are inferred automatically from reactions and complexes. Any citations are for those, not for the pair itself.

PIK3C2B catalyses a step that follows the step catalysed by INPP5E [PMID 7624799, 7713498, 7721860, 7761412, 8246984, 9113989 and 5 more]; INPP5F [PMID 9830063, 11274189].
PIK3C2B catalyses a step that precedes the step catalysed by INPP4A [PMID 7608176, 7624799, 8132601, 9113989, 9286278, 9295334 and 12 more]; INPP4B [PMID 7608176, 7624799, 9113989, 9286278, 9295334, 9514948 and 11 more].